G protein signaling pathways
Rattus norvegicus pathway, WikiPathways WP73
This pathway was inferred from Homo sapiens pathway WP35(r20751)] with a 91% conversion rate.
Classified as: G protein mediated signaling pathway

G proteins, short for guanine nucleotide-binding proteins, are a family of proteins involved in second messenger cascades.
G proteins are so called because they function as "molecular switches". They alternate from 'inactive' guanosine diphosphate (GDP) to 'active' guanosine triphosphate (GTP), which is a binding state, and which proceeds to regulate downstream cell processes.

Source: Wikipedia

How the pathway is wired (the order is not curated; it follows the arrows of the diagram):
1. (GNAS, Gnal) leads to (Adcy3, Adcy5, Adcy4, Adcy6, Adcy2, ADCY9, Adcy1, Adcy8, Adcy7)
2. (Adcy3, Adcy5, Adcy4, Adcy6, Adcy2, ADCY9, Adcy1, Adcy8, Adcy7) leads to cAMP
3. cAMP leads to (Prkar2b, Prkar1b, PRKAR1A, Prkacb, Prkar2a, Prkaca, PRKACG)
4. (Prkar2b, Prkar1b, PRKAR1A, Prkacb, Prkar2a, Prkaca, PRKACG) leads to Transcription (dashed line)
5. (Gnao1, Gnaz, Gnai1, Gnai3, Gnai2) inhibits (Adcy3, Adcy5, Adcy4, Adcy6, Adcy2, ADCY9, Adcy1, Adcy8, Adcy7)
6. (Gnao1, Gnaz, Gnai1, Gnai3, Gnai2) leads to Kcnj3
7. (Gnaq, Gna14, Gna11, Gna15) leads to Plcb3
8. Plcb3 leads to DAG (dashed line)
9. Plcb3 leads to IP3
10. Plcb3 leads to (Rras, Nras, Hras, Kras) (dashed line)
11. DAG leads to (Prkcd, Prkcb, Prkch, Prkd1, Prkd3, Prkcq, Prkce, Prkcg, Prkca, Prkci, Prkcz)
12. (Prkcd, Prkcb, Prkch, Prkd1, Prkd3, Prkcq, Prkce, Prkcg, Prkca, Prkci, Prkcz) leads to Cell Response (dashed line)
13. IP3 leads to Itpr1
14. Itpr1 leads to Ca²⁺
15. Ca²⁺ leads to (Prkcd, Prkcb, Prkch, Prkd1, Prkd3, Prkcq, Prkce, Prkcg, Prkca, Prkci, Prkcz)
16. Ca²⁺ leads to (Ppp3cc, Ppp3ca)
17. Ca²⁺ leads to CALM1
18. (Ppp3cc, Ppp3ca) leads to Transcription (dashed line)
19. CALM1 leads to Cell Response (dashed line)
20. (Gna13, Gna12) leads to Arhgef1
21. Arhgef1 leads to Rhoa
22. Rhoa leads to Slc9a1 (dashed line)
23. Slc9a1 leads to Cytoskeletal Changes (dashed line)
24. cAMP Phosphodiesterases inhibits cAMP

Also drawn, without a connecting line: (Gnb3, Gnb2, Gnb5, Gnb1); (Pde7b, Pde4a, Pde1b, Pde4d, Pde8b, Pde1a, Pde1c, Pde8a, Pde4c, Pde4b, Pde7a); (Akap8, Akap1, Akap5, Akap7, Akap3, Akap6, AKAP13, Akap12, Akap4, Akap11, AKAP2 (Palm2akap2), Akap10, Akap9); (Gng10, Gng12, Gng11, Gng13, Gngt1, Gngt2, Gng8, Gng7, Gng5, Gng3, GNG4)

Members (91): Prkar2b, Gng10, Pde7b, Adcy3, Adcy5, Gng12, Gng11, Akap8, Ppp3cc, Akap1, Prkar1b, Gnas, Prkcd, Gnb3, Pde4a, Pde1b, Gnaq, Gnao1, Pde4d, Prkcb, Rras, Gna14, Akap5, Gnaz, Adcy4, Pde8b, Nras, Gng13, Gngt1, Gnb2, Prkar1a, Gna11, Prkch, Ppp3ca, Gnai1, Calm1, Prkacb, Prkar2a, Gnb5, Kcnj3, Plcb3, Akap7, Gna13, Adcy6, Akap3, Pde1a, Pde1c, Adcy2, Gnal, Prkd1, Prkd3, Adcy9, Akap6, Adcy1, Akap13, Gna15, Pde8a, Akap12, Rhoa, Akap4, Gnai3, Akap11, Gngt2, Prkcq, Palm2akap2, Pde4c, Gng8, Prkce, Gng7, Prkcg, Gnb1, Prkca, Prkci, Gng5, Gng3, Hras, Prkcz, Arhgef1, Akap10, Adcy8, Adcy7, Prkaca, Pde4b, Kras, Pde7a, Akap9, Gng4, Gna12, Itpr1, Slc9a1, Gnai2

Compounds: IP3 (HMDB0001143), Ca²⁺ (HMDB0000464), DAG (KEGG Compound C00165), cAMP (HMDB0000058)

Diagram labels: G12/13; G beta; AKAPs; G gamma; Adenylate Cyclases; Protein Kinase C; Phosphatase 2B; Protein Kinase A
References:
- Stryer L et al. (1986) G proteins: a family of signal transducers. Annu Rev Cell Biol. PMID 3103658
- Neves SR et al. (2002) G protein pathways. Science. PMID 12040175